Left side:
- thymine (outside): CHEBI:17821; formula C5H6N2O2, charge 0; SMILES Cc1c[nH]c(=O)[nH]c1=O
- Na(+) [sodium(1+)] (outside): CHEBI:29101; formula Na, charge 1; SMILES [Na+]
Right side:
- thymine (inside): CHEBI:17821; formula C5H6N2O2, charge 0; SMILES Cc1c[nH]c(=O)[nH]c1=O
- Na(+) [sodium(1+)] (inside): CHEBI:29101; formula Na, charge 1; SMILES [Na+]
Reaction SMILES (left to right): CC1=CNC(=O)NC1=O.[Na+]>>CC1=CNC(=O)NC1=O.[Na+]
Status: approved, transport across a membrane, chemically balanced.

Literature: PMID:20042597

These participants make up RHEA:76287: thymine(out) + Na(+)(out) = thymine(in) + Na(+)(in)
